ATG13 (Homo sapiens): relations recorded in Comparative Toxicogenomics Database
Pathway Commons computed the links between genes from records about chemicals. Many just mean that two genes share a chemical or a treatment in the cited papers.

ATG13 changes the state of BECN2 [PMID 27305347]; GPRASP1 [PMID 27305347].
ATG13 controls expression of SQSTM1; ULK1 [PMID 27629431].
ATG13 is affected by (-)-anisomycin [PMID 27629431]; N-benzyloxycarbonyl-L-leucyl-L-leucyl-L-leucinal [PMID 27629431]; Selenium [PMID 19244175]; antimycin A [PMID 27629431]; arsenite(3-) [PMID 34929507]; benzo[a]pyrene [PMID 32717239]; bisphenol A [PMID 31601247]; cadmium sulfide [PMID 27866839]; cisplatin [PMID 27392435]; coumarin [PMID 35688186]; cycloheximide [PMID 27629431]; cyclosporin A [PMID 20106945, 25562108]; dinitrogen [PMID 27629431]; gallic acid [PMID 34408198]; imatinib methanesulfonate [PMID 35182693]; silicon dioxide [PMID 25895662]; sodium arsenite [PMID 28589171]; thimerosal [PMID 27188386]; tunicamycin [PMID 22378314].